MNXR194567: reaction in the MetaNetX namespace

Reaction: acetyl-CoA + (R)-noradrenaline = N-acetylnoradrenaline + H(+) + CoA
Mass and charge balanced.

The same reaction in each source database:
- Rhea 66152: noradrenaline + acetyl-CoA = N-acetylnoradrenaline + CoA + H(+)
